CTP biosynthesis via salvage pathway in Staphylococcus haemolyticus (strain JCSC1435)

Class: Pyrimidine metabolism

Sub-pathway: CTP from cytidine
Step 1 of 3: Uridine kinase, gene udk (SH1308), UniProt Q4L6V8, EC 2.7.1.48
  uridine + ATP = UMP + ADP + H(+) [RHEA:16825]
  cytidine + ATP = CMP + ADP + H(+) [RHEA:24674]
  Location: Cytoplasm
  Evidence for the pathway: by sequence model
